# Clavamycin B
KEGG compound C17362

Properties:
  Formula: C13H22N4O8
  Exact mass: 362.1438
  Mol weight: 362.3358

Cross-references:
  PubChem: 96023715
  ChEBI: 81031
  NIKKAJI: J41.467K
